BioModels MODEL1111240000: Huthmacher2010_MetabolicNetwork_P.falciparum (part 9 of 9)

Publication: PMID 20807400

This model is from the article:
Antimalarial drug targets in Plasmodium falciparum predicted by stage-specific metabolic network analysis.
Huthmacher C, Hoppe A, Bulik S, Holzhütter HG. BMC Syst Biol. 2010 Aug 31;4:120. 20807400 ,
Abstract:
BACKGROUND:
Despite enormous efforts to combat malaria the disease still afflicts up to half a billion people each year of which more than one million die. Currently no approved vaccine is available and resistances to antimalarials are widely spread. Hence, new antimalarial drugs are urgently needed. RESULTS:
Here, we present a computational analysis of the metabolism of Plasmodium falciparum, the deadliest malaria pathogen. We assembled a compartmentalized metabolic model and predicted life cycle stage specific metabolism with the help of a flux balance approach that integrates gene expression data. Predicted metabolite exchanges between parasite and host were found to be in good accordance with experimental findings when the parasite's metabolic network was embedded into that of its host (erythrocyte). Knock-out simulations identified 307 indispensable metabolic reactions within the parasite. 35 out of 57 experimentally demonstrated essential enzymes were recovered and another 16 enzymes, if additionally the assumption was made that nutrient uptake from the host cell is limited and all reactions catalyzed by the inhibited enzyme are blocked. This predicted set of putative drug targets, shown to be enriched with true targets by a factor of at least 2.75, was further analyzed with respect to homology to human enzymes, functional similarity to therapeutic targets in other organisms and their predicted potency for prophylaxis and disease treatment. CONCLUSIONS:
The results suggest that the set of essential enzymes predicted by our flux balance approach represents a promising starting point for further drug development.

1146. Q00092_c: 2'-Hydroxygenistein [cytosol] + Dimethylallyl diphosphate [cytosol] <=> Pyrophosphate [cytosol] + Licoisoflavone A [cytosol]
1147. T157: H+ [cytosol] + L-Isoleucine [cytosol] <=> H+ [apicoplast] + L-Isoleucine [apicoplast]
1148. R01891_c: N-Acylsphingosine [cytosol] + CDP-choline <=> Sphingomyelin + CMP [cytosol]
1149. R01231_c: L-Glutamine [cytosol] + ATP [cytosol] + H2O [cytosol] + Xanthosine 5'-phosphate [cytosol] <=> GMP [cytosol] + Pyrophosphate [cytosol] + AMP [cytosol] + L-Glutamate [cytosol]
1150. T310: tRNA(Asp) [cytosol] <=> tRNA(Asp) [apicoplast]
1151. R04620_c: 3 H2O [cytosol] + 2-Amino-4-hydroxy-6-(erythro-1,2,3-trihydroxypropyl)dihydropteridinetriphosphate <=> 2-Amino-4-hydroxy-6-(D-erythro-1,2,3-trihydroxypropyl)-7,8-dihydropteridine + 3 Orthophosphate [cytosol]
1152. R06259_c: G10595_c + Dolichyl phosphate D-mannose [cytosol] <=> Dolichyl phosphate [cytosol] + G10596_c
1153. T96: Nitrite [cytosol_host] <=> Nitrite [cytosol]
1154. R07465_m: Iminoglycine [mitochondrion] + C15815 [mitochondrion] + L-Tyrosine [mitochondrion] <=> 4-Methyl-5-(2-phosphoethyl)-thiazole [mitochondrion]
1155. R03067_c: 2-Amino-7,8-dihydro-4-hydroxy-6-(diphosphooxymethyl)pteridine + 4-Aminobenzoate [cytosol] <=> Pyrophosphate [cytosol] + Dihydropteroate
1156. T403: NH3 [mitochondrion] <=> NH3 [cytosol]
1157. R04386_a: Acetyl-CoA [apicoplast] + Carboxybiotin-carboxyl-carrier protein [apicoplast] <=> Holo-[carboxylase] [apicoplast] + Malonyl-CoA
1158. T182: Fe2+ [cytosol] <=> Fe2+ [mitochondrion]
1159. R03660_a: tRNA(Phe) [apicoplast] + ATP [apicoplast] + L-Phenylalanine [apicoplast] <=> AMP [apicoplast] + Pyrophosphate [apicoplast] + L-Phenylalanyl-tRNA(Phe) [apicoplast]
1160. R00734_c: 2-Oxoglutarate [cytosol] + L-Tyrosine [cytosol] <=> L-Glutamate [cytosol] + 3-(4-Hydroxyphenyl)pyruvate
1161. R02805_c: P1,P4-Bis(5'-xanthosyl) tetraphosphate + H2O [cytosol] <=> Xanthosine 5'-phosphate [cytosol] + XTP
1162. T89: Nicotinamide [cytosol_host] <=> Nicotinamide [cytosol]
1163. R07412_m: Heme O <=> Heme A
1164. R04638_c: H2O [cytosol] + 2-Amino-4-hydroxy-6-(erythro-1,2,3-trihydroxypropyl)dihydropteridinetriphosphate <=> Pyrophosphate [cytosol] + Dihydroneopterin phosphate
1165. T369: NADP+ [cytosol] <=> NADP+ [mitochondrion]
1166. Q00124_c: H+ [cytosol] + Oxygen [cytosol] + NADH [cytosol] + [eIF5A-precursor]-deoxyhypusine <=> NAD+ [cytosol] + H2O [cytosol] + Protein N6-[(R)-4-amino-2-hydroxybutyl]-L-lysine
1167. T281: L-Histidine [cytosol] <=> L-Histidine [mitochondrion]
1168. Q00087_a: Malonyl-[acyl-carrier protein] [apicoplast] <=> CO2 [apicoplast] + Acetyl-[acyl-carrier protein] [apicoplast]
1169. R04965_c: (R)-3-Hydroxydodecanoyl-[acp] [cytosol] <=> trans-Dodec-2-enoyl-[acp] [cytosol] + H2O [cytosol]
1170. R07465_a: Iminoglycine [apicoplast] + L-Tyrosine [apicoplast] + C15815 [apicoplast] <=> 4-Methyl-5-(2-phosphoethyl)-thiazole [apicoplast]
1171. R04225_m: Enzyme N6-(lipoyl)lysine [mitochondrion] + (S)-3-Methyl-2-oxopentanoic acid [mitochondrion] <=> [Dihydrolipoyllysine-residue (2-methylpropanoyl)transferase]S-(2-methylbutanoyl)dihydrolipoyllysine + CO2 [mitochondrion]
1172. Q00166_n: 0.33 UTP [nucleus] + 0.19 GTP [nucleus] + 0.3 ATP [nucleus] + 0.18 CTP [nucleus] <=> Pyrophosphate [nucleus] + tRNA(Gly) [nucleus]
1173. R03084_c: 3-Dehydroquinate <=> 3-Dehydroshikimate + H2O [cytosol]
1174. R07462_a: C15814 [apicoplast] <=> C15815 [apicoplast]
1175. R00829_c: Acetyl-CoA [cytosol] + Succinyl-CoA [cytosol] <=> 3-Oxoadipyl-CoA + CoA [cytosol]
1176. R02530_c: (R)-S-Lactoylglutathione [cytosol] <=> Methylglyoxal [cytosol] + Glutathione [cytosol]
1177. R07602_m: Enzyme N6-(lipoyl)lysine [mitochondrion] + 3-Methyl-1-hydroxybutyl-ThPP <=> Thiamin diphosphate [mitochondrion] + [Dihydrolipoyllysine-residue (2-methylpropanoyl)transferase]S-(3-methylbutanoyl)dihydrolipoyllysine
1178. R03659_a: tRNA(Met) [apicoplast] + ATP [apicoplast] + L-Methionine [apicoplast] <=> AMP [apicoplast] + Pyrophosphate [apicoplast] + L-Methionyl-tRNA [apicoplast]
1179. R01257_m: FAD [mitochondrion] + (S)-Malate [mitochondrion] <=> Oxaloacetate [mitochondrion] + FADH2 [mitochondrion]
1180. R02978_c: NADP+ [cytosol] + Sphinganine <=> NADPH [cytosol] + H+ [cytosol] + 3-Dehydrosphinganine [cytosol]
1181. R01130_c: NAD+ [cytosol] + H2O [cytosol] + IMP [cytosol] <=> Xanthosine 5'-phosphate [cytosol] + H+ [cytosol] + NADH [cytosol]
1182. R00238_c: 2 Acetyl-CoA [cytosol] <=> CoA [cytosol] + Acetoacetyl-CoA [cytosol]
1183. Q00002_c: 2 O2.- [cytosol] + 2 H+ [cytosol] <=> active-superoxide-dismutase [cytosol] + H2O2 [cytosol] + Oxygen [cytosol]
1184. Q00117_c: CoA [cytosol] + ATP [cytosol] + (9Z)-Hexadecenoic acid [cytosol] <=> Pyrophosphate [cytosol] + AMP [cytosol] + (9Z)-Hexadecenoyl-CoA [cytosol]
1185. T94: ATP [cytosol] + H2O [cytosol] + Glutathione disulfide [cytosol] <=> Glutathione disulfide [cytosol_host] + Orthophosphate [cytosol] + ADP [cytosol]
1186. T304: tRNA(Trp) [cytosol] <=> tRNA(Trp) [mitochondrion]
1187. Q00016_m: (S)-Dihydroorotate [mitochondrion] + Ubiquinone [mitochondrion] <=> Ubiquinol [mitochondrion] + Orotate [mitochondrion]
1188. T331: 4-Hydroxybenzoate [cytosol] <=> 4-Hydroxybenzoate [mitochondrion]
1189. T58: Folate [cytosol_host] <=> Folate [cytosol]
1190. T130: ATP [cytosol] + H2O [cytosol] + H+ [cytosol] <=> H+ [food_vacuole] + Orthophosphate [cytosol] + ADP [cytosol]
1191. T298: tRNA(Lys) [cytosol] <=> tRNA(Lys) [mitochondrion]
1192. R08209_a: Isopentenyl diphosphate [apicoplast] + NAD+ [apicoplast] + H2O [apicoplast] <=> NADH [apicoplast] + 1-Hydroxy-2-methyl-2-butenyl 4-diphosphate + H+ [apicoplast]
1193. T9: Guanine [cytosol_host] <=> Guanine [cytosol]
1194. T276: L-Threonine [cytosol] <=> L-Threonine [mitochondrion]
1195. T405: L-Ornithine [cytosol_host] <=> L-Ornithine [cytosol]
1196. T71: Zinc [cytosol_host] <=> Zinc [cytosol]
1197. T384: UMP [cytosol] <=> UMP [nucleus]
1198. R01801_c: sn-Glycerol 3-phosphate [cytosol] + CDP-diacylglycerol [cytosol] <=> Phosphatidylglycerophosphate + CMP [cytosol]
1199. Q00178_a: 0.05 CTP [apicoplast] + 0.08 GTP [apicoplast] + 0.41 UTP [apicoplast] + 0.46 ATP [apicoplast] <=> Pyrophosphate [apicoplast] + mRNA_a
1200. T127: H+ [food_vacuole] + Copper [food_vacuole] <=> Copper [cytosol] + H+ [cytosol]
1201. R05612_m: Isopentenyl diphosphate [mitochondrion] + all-trans-Hexaprenyl diphosphate <=> Pyrophosphate [mitochondrion] + all-trans-Heptaprenyl diphosphate
1202. Q00127_a: CO2 [apicoplast] + H2O [apicoplast] <=> HCO3- [apicoplast]
1203. T1: D-Glucose [cytosol_host] <=> D-Glucose [cytosol]
1204. Q00007_c: 5,10-Methylenetetrahydrofolate [cytosol] + 2 H+ [cytosol] + Reduced ferredoxin [cytosol] <=> 5-Methyltetrahydrofolate + Oxidized ferredoxin [cytosol]
1205. R01714_c: 5-O-(1-Carboxyvinyl)-3-phosphoshikimate <=> Orthophosphate [cytosol] + Chorismate
1206. Q00088_c: CoA [cytosol] + ATP [cytosol] + Octanoic acid [cytosol] <=> Pyrophosphate [cytosol] + AMP [cytosol] + Octanoyl-CoA [cytosol]
1207. T172: Fe2+ [cytosol] <=> Fe2+ [apicoplast]
1208. T186: ATP [cytosol] + H2O [cytosol] + Arsenite [cytosol] <=> Orthophosphate [cytosol] + ADP [cytosol] + Arsenite [cytosol_host]
1209. Q00174_n: 0.29 UTP [nucleus] + 0.25 GTP [nucleus] + 0.26 ATP [nucleus] + 0.2 CTP [nucleus] <=> Pyrophosphate [nucleus] + tRNA(Ser) [nucleus]
1210. R00009_c: 2 H2O2 [cytosol] <=> 2 H2O [cytosol] + Oxygen [cytosol]
1211. Q00141_a: Phosphatidylcholine [apicoplast] + Cholesterol [apicoplast] <=> Cholesterol ester + 1-Acyl-sn-glycero-3-phosphocholine [apicoplast]
1212. Q00149_c: 3 NADPH [cytosol] + Heme [cytosol] + 3 Oxygen [cytosol] <=> Biliverdin + 3 H2O [cytosol] + 3 NADP+ [cytosol] + Fe2+ [cytosol] + CO
1213. T259: dATP [cytosol] <=> dATP [apicoplast]
1214. T334: (S)-Dihydroorotate [cytosol] <=> (S)-Dihydroorotate [mitochondrion]
1215. R00122_a: ADP [apicoplast] + H2O [apicoplast] <=> AMP [apicoplast] + Orthophosphate [apicoplast]
1216. Q00052_c: Protein L-cysteine [cytosol] + trans,trans-Farnesyl diphosphate [cytosol] <=> Protein C-terminal S-farnesyl-L-cysteine [cytosol] + Pyrophosphate [cytosol]
1217. T109: Acetyl-CoA [cytosol] <=> Acetyl-CoA [endoplasmic_reticulum]
1218. T84: Putrescine [cytosol_host] <=> Putrescine [cytosol]
1219. R02114_a: Phosphatidylcholine [apicoplast] + Sterol [apicoplast] <=> 1-Acyl-sn-glycero-3-phosphocholine [apicoplast] + Steryl ester
1220. T134: HO- [mitochondrion] + Orthophosphate [cytosol] <=> Orthophosphate [mitochondrion] + HO- [cytosol]
1221. R04007_a: 4-Coumaryl alcohol [apicoplast] <=> p-Hydroxyphenyl lignin [apicoplast]
1222. T246: tRNA(Trp) [nucleus] <=> tRNA(Trp) [cytosol]
1223. R00835_c: NADP+ [cytosol] + D-Glucose 6-phosphate <=> NADPH [cytosol] + H+ [cytosol] + D-Glucono-1,5-lactone 6-phosphate
1224. R05555_m: Isopentenyl diphosphate [mitochondrion] + trans,trans-Farnesyl diphosphate [mitochondrion] <=> Pyrophosphate [mitochondrion] + trans,trans,cis-Geranylgeranyl diphosphate [mitochondrion]
1225. T408: Acetyl-CoA [cytosol] <=> Acetyl-CoA [mitochondrion]
1226. R01092_c: D-Galactose [cytosol] + ATP [cytosol] <=> ADP [cytosol] + D-Galactose 1-phosphate
1227. Q00191_a: Chitin + H2O [apicoplast] <=> N-Acetyl-D-glucosamine [apicoplast]
1228. T382: UMP [cytosol] <=> UMP [mitochondrion]
1229. R04448_m: 5-(2-Hydroxyethyl)-4-methylthiazole [mitochondrion] + ATP [mitochondrion] <=> 4-Methyl-5-(2-phosphoethyl)-thiazole [mitochondrion] + ADP [mitochondrion]
1230. R02241_c: Phosphatidate [cytosol] + CoA [cytosol] <=> 1-Acyl-sn-glycerol 3-phosphate [cytosol] + Acyl-CoA [cytosol]
1231. T218: Oxyhemoglobin [cytosol_host] <=> Oxyhemoglobin [food_vacuole]
1232. R03038_a: ATP [apicoplast] + tRNA(Ala) [apicoplast] + L-Alanine [apicoplast] <=> AMP [apicoplast] + L-Alanyl-tRNA [apicoplast] + Pyrophosphate [apicoplast]
1233. R07766_m: Protein [mitochondrion] + Octanoyl-[acp] [mitochondrion] <=> Acyl-carrier protein [mitochondrion] + Protein N6-(octanoyl)lysine [mitochondrion]
1234. R07381_c: O-1-Alk-1-enyl-2-acyl-sn-glycero-3-phosphoethanolamine + H2O [cytosol] <=> Ethanolamine phosphate + 1-Alkenyl-2-acylglycerol
1235. R03239_c: ITP [cytosol] + D-Tagatose 6-phosphate <=> D-Tagatose 1,6-bisphosphate + IDP [cytosol]
1236. R01698_c: NAD+ [cytosol] + Dihydrolipoamide [cytosol] <=> H+ [cytosol] + Lipoamide [cytosol] + NADH [cytosol]
1237. T78: ATP [cytosol] + Phosphatidylserine [cytosol_host] <=> Phosphatidylserine [cytosol] + Orthophosphate [cytosol] + ADP [cytosol]
1238. R04566_a: NADP+ [apicoplast] + (3R)-3-Hydroxytetradecanoyl-[acyl-carrier protein] [apicoplast] <=> H+ [apicoplast] + 3-Oxotetradecanoyl-[acp] + NADPH [apicoplast]
1239. Q00128_m: L-Cysteine [mitochondrion] + Protein L-cysteine [mitochondrion] <=> L-Alanine [mitochondrion] + protein-S-sulfanylcysteine [mitochondrion]
1240. R00112_a: NADPH [apicoplast] + NAD+ [apicoplast] <=> NADH [apicoplast] + NADP+ [apicoplast]
1241. R02098_a: dUMP [apicoplast] + ATP [apicoplast] <=> ADP [apicoplast] + dUDP [apicoplast]
1242. R01826_c: Phosphoenolpyruvate [cytosol] + H2O [cytosol] + D-Erythrose 4-phosphate <=> Orthophosphate [cytosol] + 2-Dehydro-3-deoxy-D-arabino-heptonate 7-phosphate
1243. R01857_c: ATP [cytosol] + dGDP [cytosol] <=> dGTP [cytosol] + ADP [cytosol]
1244. R04544_c: (3R)-3-Hydroxypalmitoyl-[acyl-carrier protein] [cytosol] <=> H2O [cytosol] + trans-Hexadec-2-enoyl-[acp] [cytosol]
1245. Q00101_m: (R)-S-Lactoylglutathione [mitochondrion] + H2O [mitochondrion] <=> (R)-Lactate [mitochondrion] + active-glyoxalase-II [mitochondrion] + Glutathione [mitochondrion]
1246. R01138_a: dATP [apicoplast] + Pyruvate [apicoplast] <=> dADP [apicoplast] + Phosphoenolpyruvate [apicoplast]
1247. R02747_c: H2O [cytosol] + 2-Acyl-sn-glycero-3-phosphocholine [cytosol] <=> Fatty acid [cytosol] + sn-glycero-3-Phosphocholine [cytosol]
1248. T54: Pyruvate [cytosol_host] + H+ [cytosol_host] <=> H+ [cytosol] + Pyruvate [cytosol]
1249. T239: tRNA(Leu) [nucleus] <=> tRNA(Leu) [cytosol]
1250. R06258_c: (alpha-D-Mannosyl)4-beta-D-mannosyl-diacetylchitobiosyldiphosphodolichol + Dolichyl phosphate D-mannose [cytosol] <=> G10595_c + Dolichyl phosphate [cytosol]
1251. T272: L-Phenylalanine [cytosol] <=> L-Phenylalanine [mitochondrion]
1252. T352: S-Adenosyl-L-methionine [cytosol] <=> S-Adenosyl-L-methionine [apicoplast]
1253. R00851_a: sn-Glycerol 3-phosphate [apicoplast] + Acyl-CoA [apicoplast] <=> CoA [apicoplast] + 1-Acyl-sn-glycerol 3-phosphate [apicoplast]
1254. T169: Folate [cytosol] <=> Folate [mitochondrion]
1255. Q00155_m: 0.403 dTTP [mitochondrion] + 0.403 dATP [mitochondrion] + 0.097 dGTP [mitochondrion] + 0.097 dCTP [mitochondrion] <=> Pyrophosphate [mitochondrion] + DNA [mitochondrion]
1256. T202: L-Cysteine [food_vacuole] <=> L-Cysteine [cytosol]
1257. R00497_c: Glycine [cytosol] + ATP [cytosol] + gamma-L-Glutamyl-L-cysteine <=> Orthophosphate [cytosol] + ADP [cytosol] + Glutathione [cytosol]
1258. T162: ATP [cytosol] + Calcium [cytosol] <=> Calcium [apicoplast] + Orthophosphate [cytosol] + ADP [cytosol]
1259. T233: tRNA(Cys) [nucleus] <=> tRNA(Cys) [cytosol]
1260. R03661_m: ATP [mitochondrion] + tRNA(Pro) [mitochondrion] + L-Proline [mitochondrion] <=> Pyrophosphate [mitochondrion] + AMP [mitochondrion] + L-Prolyl-tRNA(Pro) [mitochondrion]
1261. R01005_c: UDP-glucose [cytosol] + Dolichyl phosphate [cytosol] <=> Dolichyl beta-D-glucosyl phosphate [cytosol] + UDP [cytosol]
1262. R02556_c: H2O [cytosol] + Deoxyadenosine <=> NH3 [cytosol] + Deoxyinosine
1263. R02086_c: N-Acetyl-D-glucosamine 6-phosphate <=> N-Acetyl-D-glucosamine 1-phosphate
1264. R04742_c: Acetyl-CoA [cytosol] + Decanoyl-CoA <=> 3-Oxododecanoyl-CoA + CoA [cytosol]
1265. Q00097_m: Ubiquinone [mitochondrion] + (S)-Malate [mitochondrion] <=> Ubiquinol [mitochondrion] + Oxaloacetate [mitochondrion]
1266. R07219_a: NADP+ [apicoplast] + Dimethylallyl diphosphate [apicoplast] + H2O [apicoplast] <=> 1-Hydroxy-2-methyl-2-butenyl 4-diphosphate + H+ [apicoplast] + NADPH [apicoplast]
1267. R03664_c: L-Tryptophan [cytosol] + ATP [cytosol] + tRNA(Trp) [cytosol] <=> L-Tryptophanyl-tRNA(Trp) [cytosol] + Pyrophosphate [cytosol] + AMP [cytosol]
1268. R05976_a: Protein asparagine [apicoplast] + G00008_a <=> Dolichyl diphosphate [apicoplast] + G00009_a
1269. R07618_m: Enzyme N6-(dihydrolipoyl)lysine [mitochondrion] + NAD+ [mitochondrion] <=> Enzyme N6-(lipoyl)lysine [mitochondrion] + NADH [mitochondrion] + H+ [mitochondrion]
1270. R01709_a: Oxygen [apicoplast] + Pyridoxal [apicoplast] + H2O [apicoplast] <=> 4-Pyridoxate + H2O2 [apicoplast]
1271. R01018_a: CTP [apicoplast] + Dolichol <=> CDP [apicoplast] + Dolichyl phosphate [apicoplast]
1272. R00034_c: Cyclobutadipyrimidine <=> 2 Pyrimidine 5'-deoxynucleotide
1273. R03220_a: Oxygen [apicoplast] + Coproporphyrinogen III [apicoplast] <=> 2 CO2 [apicoplast] + Protoporphyrinogen IX [apicoplast] + 2 H2O [apicoplast]
1274. T116: GMP [golgi] + GDP-mannose [cytosol] <=> GDP-mannose [golgi] + GMP [cytosol]
1275. Q00036_a: 1-Acyl-sn-glycerol 3-phosphate [apicoplast] + Fatty_acid_PL_ACP <=> Acyl-carrier protein [apicoplast] + Phosphatidate [apicoplast]
1276. R00004_c: Pyrophosphate [cytosol] + H2O [cytosol] <=> 2 Orthophosphate [cytosol]
1277. R08218_a: L-Serine [apicoplast] + ATP [apicoplast] + C16636_a <=> AMP [apicoplast] + Pyrophosphate [apicoplast] + L-Seryl-tRNA [apicoplast]
1278. R05688_a: 2-C-Methyl-D-erythritol 4-phosphate + NADP+ [apicoplast] <=> H+ [apicoplast] + NADPH [apicoplast] + 1-Deoxy-D-xylulose 5-phosphate [apicoplast]
1279. R01800_c: L-Serine [cytosol] + CDP-diacylglycerol [cytosol] <=> Phosphatidylserine [cytosol] + CMP [cytosol]
1280. R05578_a: ATP [apicoplast] + L-Glutamate [apicoplast] + tRNA(Glu) [apicoplast] <=> AMP [apicoplast] + Pyrophosphate [apicoplast] + L-Glutamyl-tRNA(Glu) [apicoplast]
1281. T63: ATP [cytosol] + H2O [cytosol] + H+ [cytosol] <=> H+ [cytosol_host] + Orthophosphate [cytosol] + ADP [cytosol]
1282. R00408_m: FAD [mitochondrion] + Succinate <=> FADH2 [mitochondrion] + Fumarate [mitochondrion]
1283. R00084_a: 4 Porphobilinogen [apicoplast] + H2O [apicoplast] <=> Hydroxymethylbilane [apicoplast] + 4 NH3 [apicoplast]
1284. R01811_c: N-Acetylneuraminate <=> Pyruvate [cytosol] + N-Acetyl-D-mannosamine
1285. R01836_a: Testosterone + NAD+ [apicoplast] <=> NADH [apicoplast] + H+ [apicoplast] + Androst-4-ene-3,17-dione
1286. T18: L-Methionine [cytosol_host] <=> L-Methionine [cytosol]
1287. R04987_m: Oxygen [mitochondrion] + NADPH [mitochondrion] + H+ [mitochondrion] + 2-Octaprenylphenol <=> 2-Octaprenyl-6-hydroxyphenol + NADP+ [mitochondrion] + H2O [mitochondrion]
1288. Q00148_a: Glutathione [apicoplast] + toxic nucleophile [apicoplast] <=> active-glutathione-transferase [apicoplast] + R-S-Glutathione [apicoplast]
1289. T252: dGTP [cytosol] <=> dGTP [mitochondrion]
1290. R04385_a: Holo-[carboxylase] [apicoplast] + HCO3- [apicoplast] + ATP [apicoplast] <=> ADP [apicoplast] + Orthophosphate [apicoplast] + Carboxybiotin-carboxyl-carrier protein [apicoplast]
1291. T82: Glycine [cytosol_host] <=> Glycine [cytosol]
1292. Q00105_c: S-(3-Methylbutanoyl)-dihydrolipoamide + CoA [cytosol] <=> 3-Methylbutanoyl-CoA [cytosol] + Dihydrolipoamide [cytosol]
1293. R03646_c: tRNA(Arg) [cytosol] + L-Arginine [cytosol] + ATP [cytosol] <=> Pyrophosphate [cytosol] + AMP [cytosol] + L-Arginyl-tRNA(Arg) [cytosol]
1294. T390: GDP [cytosol] <=> GDP [nucleus]
1295. Q00002_a: 2 H+ [apicoplast] + 2 O2.- [apicoplast] <=> Oxygen [apicoplast] + H2O2 [apicoplast] + active-superoxide-dismutase [apicoplast]
1296. R00274_a: 2 Glutathione [apicoplast] + H2O2 [apicoplast] <=> Glutathione disulfide [apicoplast] + 2 H2O [apicoplast]
1297. R00274_m: 2 Glutathione [mitochondrion] + H2O2 [mitochondrion] <=> Glutathione disulfide [mitochondrion] + 2 H2O [mitochondrion]
1298. R00430_a: Pyruvate [apicoplast] + GTP [apicoplast] <=> Phosphoenolpyruvate [apicoplast] + GDP [apicoplast]
1299. T240: tRNA(Lys) [nucleus] <=> tRNA(Lys) [cytosol]
1300. T143: H+ [cytosol] + L-Aspartate [cytosol] <=> L-Aspartate [apicoplast] + H+ [apicoplast]
1301. T214: L-Histidine [food_vacuole] <=> L-Histidine [cytosol]
1302. R08244_c: L-Glutamine [cytosol] + ATP [cytosol] + H2O [cytosol] + C16618_c <=> Pyrophosphate [cytosol] + AMP [cytosol] + C16619_c + L-Glutamate [cytosol]
1303. T312: tRNA(Gln) [cytosol] <=> tRNA(Gln) [apicoplast]
1304. R03165_a: Hydroxymethylbilane [apicoplast] <=> Uroporphyrinogen III + H2O [apicoplast]
1305. R04954_c: (R)-3-Hydroxyhexanoyl-[acp] [cytosol] <=> trans-Hex-2-enoyl-[acp] [cytosol] + H2O [cytosol]
1306. R08210_a: NAD+ [apicoplast] + Dimethylallyl diphosphate [apicoplast] + H2O [apicoplast] <=> NADH [apicoplast] + 1-Hydroxy-2-methyl-2-butenyl 4-diphosphate + H+ [apicoplast]
1307. R01049_c: ATP [cytosol] + D-Ribose 5-phosphate [cytosol] <=> 5-Phospho-alpha-D-ribose 1-diphosphate [cytosol] + AMP [cytosol]
1308. Q00193_c: Protein [cytosol] <=> [eIF5A-precursor]-lysine
1309. R03663_c: ATP [cytosol] + tRNA(Thr) [cytosol] + L-Threonine [cytosol] <=> Pyrophosphate [cytosol] + AMP [cytosol] + L-Threonyl-tRNA(Thr) [cytosol]
1310. R03650_m: ATP [mitochondrion] + L-Cysteine [mitochondrion] + tRNA(Cys) [mitochondrion] <=> Pyrophosphate [mitochondrion] + AMP [mitochondrion] + L-Cysteinyl-tRNA(Cys) [mitochondrion]
1311. R04811_c: Chenodeoxyglycocholoyl-CoA + Propanoyl-CoA [cytosol] <=> CoA [cytosol] + 3alpha,7alpha-Dihydroxy-5beta-24-oxocholestanoyl-CoA [cytosol]
1312. Q00085_a: sn-Glycerol 3-phosphate [apicoplast] + Fatty_acid_PL_ACP <=> 1-Acyl-sn-glycerol 3-phosphate [apicoplast] + Acyl-carrier protein [apicoplast]
1313. T378: GMP [cytosol] <=> GMP [nucleus]
1314. R05048_c: 2,5-Diaminopyrimidine nucleoside triphosphate <=> 2,5-Diamino-6-(5'-triphosphoryl-3',4'-trihydroxy-2'-oxopentyl)-amino-4-oxopyrimidine
1315. T225: ATP [cytosol] <=> ATP [nucleus]
1316. R01056_c: D-Ribose 5-phosphate [cytosol] <=> D-Ribulose 5-phosphate
1317. R06908_a: Naphthyl-2-oxomethyl-succinyl-CoA + CoA [apicoplast] <=> Succinyl-CoA [apicoplast] + 2-Naphthoyl-CoA
1318. R04965_a: (R)-3-Hydroxydodecanoyl-[acp] [apicoplast] <=> trans-Dodec-2-enoyl-[acp] [apicoplast] + H2O [apicoplast]
1319. R01030_c: H2O [cytosol] + sn-glycero-3-Phosphocholine [cytosol] <=> sn-Glycerol 3-phosphate [cytosol] + Choline [cytosol]
1320. R01256_m: CoA [mitochondrion] + ATP [mitochondrion] + (S)-Malate [mitochondrion] <=> Orthophosphate [mitochondrion] + (3S)-3-Carboxy-3-hydroxypropanoyl-CoA + ADP [mitochondrion]
1321. T394: UDP [cytosol] <=> UDP [mitochondrion]
1322. R06262_c: Dolichyl beta-D-glucosyl phosphate [cytosol] + (alpha-D-Mannosyl)8-beta-D-mannosyl-diacetylchitobiosyldiphosphodolichol <=> G10598_c + Dolichyl phosphate [cytosol]
1323. R04007_m: 4-Coumaryl alcohol [mitochondrion] <=> p-Hydroxyphenyl lignin [mitochondrion]
1324. R01416_c: Agmatine + H2O [cytosol] <=> N-Carbamoylputrescine + NH3 [cytosol]
1325. T104: Octadecanoic acid [cytosol_host] <=> Octadecanoic acid [cytosol]
1326. R03238_c: UTP [cytosol] + D-Tagatose 6-phosphate <=> UDP [cytosol] + D-Tagatose 1,6-bisphosphate
1327. T159: ATP [cytosol] + Dipeptide [cytosol] <=> Orthophosphate [cytosol] + ADP [cytosol] + Dipeptide [apicoplast]
1328. R01315_c: H2O [cytosol] + Phosphatidylcholine [cytosol] <=> 1-Acyl-sn-glycero-3-phosphocholine [cytosol] + Fatty acid [cytosol]
1329. R01083_c: N6-(1,2-Dicarboxyethyl)-AMP <=> AMP [cytosol] + Fumarate [cytosol]
1330. R07766_a: Protein [apicoplast] + Octanoyl-[acp] [apicoplast] <=> Protein N6-(octanoyl)lysine [apicoplast] + Acyl-carrier protein [apicoplast]
1331. R03858_c: Acetyl-CoA [cytosol] + Lauroyl-CoA <=> CoA [cytosol] + 3-Oxotetradecanoyl-CoA
1332. R00848_m: FAD [mitochondrion] + sn-Glycerol 3-phosphate [mitochondrion] <=> Glycerone phosphate [mitochondrion] + FADH2 [mitochondrion]
1333. R00355_m: L-Aspartate [mitochondrion] + 2-Oxoglutarate [mitochondrion] <=> L-Glutamate [mitochondrion] + Oxaloacetate [mitochondrion]
1334. R00341_c: ATP [cytosol] + Oxaloacetate [cytosol] <=> Phosphoenolpyruvate [cytosol] + CO2 [cytosol] + ADP [cytosol]
1335. T297: tRNA(Leu) [cytosol] <=> tRNA(Leu) [mitochondrion]
1336. T319: tRNA(Met) [cytosol] <=> tRNA(Met) [apicoplast]
1337. R05692_c: NADP+ [cytosol] + GDP-L-fucose <=> NADPH [cytosol] + H+ [cytosol] + GDP-4-dehydro-6-deoxy-D-mannose
1338. R05634_a: ATP [apicoplast] + 4-(Cytidine 5'-diphospho)-2-C-methyl-D-erythritol <=> ADP [apicoplast] + 2-Phospho-4-(cytidine 5'-diphospho)-2-C-methyl-D-erythritol
1339. Q00121_c: H2O [cytosol] + Pyridoxal phosphate <=> Orthophosphate [cytosol] + Pyridoxal [cytosol]
1340. R02019_c: H2O [cytosol] + Oxidized thioredoxin [cytosol] + dGDP [cytosol] <=> GDP [cytosol] + Thioredoxin [cytosol]
1341. T198: L-Alanine [food_vacuole] <=> L-Alanine [cytosol]
1342. T295: tRNA(His) [cytosol] <=> tRNA(His) [mitochondrion]
1343. R03648_a: L-Asparagine [apicoplast] + ATP [apicoplast] + tRNA(Asn) [apicoplast] <=> AMP [apicoplast] + Pyrophosphate [apicoplast] + L-Asparaginyl-tRNA(Asn) [apicoplast]
1344. R00573_c: L-Glutamine [cytosol] + ATP [cytosol] + H2O [cytosol] + UTP [cytosol] <=> CTP [cytosol] + Orthophosphate [cytosol] + L-Glutamate [cytosol] + ADP [cytosol]
1345. R00557_m: L-Arginine [mitochondrion] + Oxygen [mitochondrion] + NADPH [mitochondrion] <=> NADP+ [mitochondrion] + Nitric oxide + L-Citrulline [mitochondrion]
1346. R00177_c: S-Adenosyl-L-methionine [cytosol] + Pyrophosphate [cytosol] + Orthophosphate [cytosol] <=> ATP [cytosol] + H2O [cytosol] + L-Methionine [cytosol]
1347. T227: RNA [nucleus] <=> RNA [cytosol]
1348. R04496_c: Protein C-terminal S-farnesyl-L-cysteine [cytosol] + S-Adenosyl-L-methionine [cytosol] <=> S-Adenosyl-L-homocysteine [cytosol] + Protein C-terminal S-farnesyl-L-cysteine methyl ester [cytosol]
1349. R01195_a: Reduced ferredoxin [apicoplast] + NADP+ [apicoplast] <=> Oxidized ferredoxin [apicoplast] + H+ [apicoplast] + NADPH [apicoplast]
1350. R05921_c: G00147_c + Dolichyl phosphate D-mannose [cytosol] <=> G00148_c + Dolichyl phosphate [cytosol]
1351. Q00011_c: NAD+ [cytosol] + H2O [cytosol] + Sarcosine [cytosol] <=> Glycine [cytosol] + H+ [cytosol] + NADH [cytosol] + Formaldehyde [cytosol]
1352. R01993_c: H2O [cytosol] + (S)-Dihydroorotate [cytosol] <=> N-Carbamoyl-L-aspartate [cytosol]
1353. T184: Protoporphyrinogen IX [cytosol] <=> Protoporphyrinogen IX [mitochondrion]
1354. R01863_c: Inosine [cytosol] + Orthophosphate [cytosol] <=> Hypoxanthine [cytosol] + alpha-D-Ribose 1-phosphate
1355. R00086_n: H2O [nucleus] + ATP [nucleus] <=> ADP [nucleus] + Orthophosphate [nucleus]
1356. Q00134_er: 3 Dolichyl phosphate D-mannose [endoplasmic_reticulum] + G00145_er <=> 3 Dolichyl phosphate [endoplasmic_reticulum] + ManAlpha1-2ManAlpha1-6ManAlpha1-4GlcN-PI-Palm [endoplasmic_reticulum]
1357. T148: L-Tryptophan [cytosol] + H+ [cytosol] <=> H+ [apicoplast] + L-Tryptophan [apicoplast]
1358. Q00083_m: Reduced flavodoxin [mitochondrion] + NADP+ [mitochondrion] <=> Oxidized flavodoxin [mitochondrion] + NADPH [mitochondrion] + H+ [mitochondrion]
1359. R07443_m: 5-Hydroxyconiferyl alcohol [mitochondrion] <=> 5-Hydroxy-guaiacyl lignin [mitochondrion]
1360. R00847_c: ATP [cytosol] + Glycerol [cytosol] <=> sn-Glycerol 3-phosphate [cytosol] + ADP [cytosol]
1361. R07465_c: C15815 [cytosol] + Iminoglycine [cytosol] + L-Tyrosine [cytosol] <=> 4-Methyl-5-(2-phosphoethyl)-thiazole [cytosol]
1362. R01057_c: alpha-D-Ribose 1-phosphate <=> D-Ribose 5-phosphate [cytosol]
1363. R04773_c: ATP [cytosol] + tRNA(Met) [cytosol] + Selenomethionine [cytosol] <=> Selenomethionyl-tRNA(Met) [cytosol] + Pyrophosphate [cytosol] + AMP [cytosol]
1364. R03660_c: L-Phenylalanine [cytosol] + ATP [cytosol] + tRNA(Phe) [cytosol] <=> Pyrophosphate [cytosol] + AMP [cytosol] + L-Phenylalanyl-tRNA(Phe) [cytosol]
1365. T360: C16636_n <=> C16636_c
1366. R01229_c: Pyrophosphate [cytosol] + GMP [cytosol] <=> 5-Phospho-alpha-D-ribose 1-diphosphate [cytosol] + Guanine [cytosol]
1367. R07462_c: C15814 [cytosol] <=> C15815 [cytosol]
1368. R00548_a: FMN [apicoplast] + H2O [apicoplast] <=> Orthophosphate [apicoplast] + Riboflavin [apicoplast]
1369. R05976_er: G00008_er + Protein asparagine [endoplasmic_reticulum] <=> Dolichyl diphosphate [endoplasmic_reticulum] + G00009_er
1370. R06868_c: S-Adenosyl-L-methionine [cytosol] + N-Methylethanolamine phosphate <=> S-Adenosyl-L-homocysteine [cytosol] + Phosphodimethylethanolamine
1371. T322: tRNA(Ser) [cytosol] <=> tRNA(Ser) [apicoplast]
1372. T306: tRNA(Tyr) [cytosol] <=> tRNA(Tyr) [apicoplast]
1373. R00158_a: ATP [apicoplast] + UMP [apicoplast] <=> ADP [apicoplast] + UDP [apicoplast]
1374. R03222_m: 2 Protoporphyrinogen IX [mitochondrion] + 3 Oxygen [mitochondrion] <=> 2 Protoporphyrin + 6 H2O [mitochondrion]
1375. R05028_c: ATP [cytosol] + NH3 [cytosol] + Undecaprenyl-diphospho-N-acetylmuramoyl-(N-acetylglucosamine)-L-alanyl-D-glutamyl-L-lysyl-D-alanyl-D-alanine <=> Orthophosphate [cytosol] + Undecaprenyl-diphospho-N-acetylmuramoyl-(N-acetylglucosamine)-L-alanyl-D-glutaminyl-L-lysyl-D-alanyl-D-alanine + ADP [cytosol]
1376. T107: Phosphatidylserine [cytosol] + Phosphatidylcholine [cytosol_host] <=> Phosphatidylserine [cytosol_host] + Phosphatidylcholine [cytosol]